Causal activity model. Organism: Homo sapiens.

1. ubiquitin ligase complex scaffold activity, enabled by CUL3 [PMID 15601839]
   input: KCTD10 [PMID 30404837]
   occurs in: cytoplasm [PMID 27708159]
   part of: positive regulation of cilium assembly [PMID 29358211]
   directly positively regulates (+) step 2 (KCTD10 ubiquitin-like ligase-substrate adaptor activity) [PMID 15601839]
2. ubiquitin-like ligase-substrate adaptor activity, enabled by KCTD10 [PMID 30404837]
   input: CEP97 [PMID 30404837]
   occurs in: cytoplasm [PMID 30404837]
   part of: positive regulation of cilium assembly [PMID 29358211]
   directly positively regulates (+) step 3 (RBX1 ubiquitin protein ligase activity) [PMID 30404837]
3. ubiquitin protein ligase activity, enabled by RBX1 [PMID 11027288]
   input: CEP97 [PMID 30404837]
   occurs in: cytoplasm [PMID 34065512]
   part of: positive regulation of cilium assembly [PMID 29358211]
   directly negatively regulates (-) step 4 (CEP97 protein-macromolecule adaptor activity) [PMID 11027288]
4. protein-macromolecule adaptor activity, enabled by CEP97 [PMID 17719545]
   input: CCP110 [PMID 17719545]
   occurs in: centrosome [PMID 17719545]
   part of: negative regulation of cilium assembly [PMID 17719545]

Gene products: CCP110, CEP97, CUL3, KCTD10, RBX1

Model: Cullin-3-KCTD10-mediated CEP97 degradation promotes primary cilium formation (Human)